Protoheme biosynthesis in Paraburkholderia phymatum (strain DSM 17167 / CIP 108236 / LMG 21445 / STM815) (Burkholderia phymatum)

Class: Porphyrin-containing compound metabolism

Sub-pathway: protoheme from protoporphyrin-IX
Step 1 of 1: Ferrochelatase, gene hemH (Bphy_2502), UniProt B2JGE7, EC 4.98.1.1
  heme b + 2 H(+) = protoporphyrin IX + Fe(2+) [RHEA:22584]
  Location: Cytoplasm
  Function: Catalyzes the ferrous insertion into protoporphyrin IX.
  Evidence for the pathway: by sequence model
